Caption: The role of sphingolipids and specialized pro-resolving mediators in health and disease. In healthy conditions, neurons maintain a proper balance of sphingolipids. The abundant SK1 enzyme deviates the sphingolipid pathway toward SPM production and secretion. Secreted SPMs reach perineuronal microglia, promoting their pro-resolving phenotype. Pro-resolving microglia maintain a healthy microenvironment by clearing amyloid beta through phagocytosis. In AD, there is a dysregulation of sphingolipids and SPMs, which correlates with the levels of hyperphosphorylated tau and Aβ. Reduced levels of the enzyme SK1 result in less SPM production and secretion. Microglia become pro-inflammatory, and start secreting pro-inflammatory cytokines. Aβ is no longer cleared, leading to the formation of extracellular amyloid plaques. These plaques further contribute to neurotoxicity.
Paper: The Role of Sphingolipids and Specialized Pro-Resolving Mediators in Alzheimer’s Disease. Nienke M. de Wit, et al. Front Immunol. 2020;11:620348. PMC7902029, F3
Pathway figure: Sphingolipids and specialized pro-resolving mediators in health and disease
